Regulon: NifA-1 regulon
Organism: Desulfovibrio salexigens DSM 2638
Source: RegPrecise 3
Regulator type: Transcription factor
Size: 22 genes in 10 operons
Method: comparative genomics reconstruction; positions are relative to the first gene's start codon
Biological process: Nitrogen assimilation
Regulator family: Fis
Regulator locus tag: Desal_1531
Regulog: NifA-1 - Desulfovibrionales

Regulated operons:
- amtB2-glnB2. Sites: CTGAAAAAATTGTCAA at -289 (score 4.4); TTTACCTTTTTGTAAT at -185 (score 4.7); AATACATTTTTGTAAT at -134 (score 4.4). Genes: amtB2 (Desal_3066): Ammonium transporter; glnB2 (Desal_3067): Nitrogen regulatory protein P-II.
- Desal_3370-Desal_3369-Desal_3368. Sites: TTAACAAAAATGATTT at -153 (score 3.6); TGTACAAAAGTGATAA at -9 (score 3.6). Genes: Desal_3370: amino acid ABC transporter, ATP-binding protein; Desal_3369: amino acid ABC transporter, amino acid-binding protein; Desal_3368: Glutamine-binding periplasmic protein/glutamine transport system permease protein.
- glnN. Sites: TATACAATTTTGTAAC at -276 (score 4.7); ATTACATTTTTGTAAC at -225 (score 4.8); TCTACATTTTTGTAAG at -182 (score 4.6). Genes: glnN (Desal_2290): Glutamine synthetase type III, GlnN (EC 6.3.1.2).
- glnQ-Desal_1520-gltJ-Desal_1522. Sites: TTGTCTTTTTTGTATA at -358 (score 3.9); TGTACATAAATGGAAA at -197 (score 4.5). Genes: glnQ (Desal_1519): ABC-type polar amino acid transport system, ATPase component; Desal_1520: amino acid ABC transporter, periplasmic amino acid-binding protein; gltJ (Desal_1521): amino acid ABC transproter, permease protein, His/Glu/Gln/Arg/opine family; Desal_1522: amino acid ABC transporter, permease protein, His/Glu/Gln/Arg/opine family.
- DVU0671. Sites: TTACAAATATTGTTAA at -194 (score 3.8); TTTACAATATTGATAA at -92 (score 4.8); CTAACAGTATTGAAAA at -35 (score 4.3). Genes: DVU0671 (Desal_3587): Ferredoxin-dependent glutamate synthase.
- Desal_3280-Desal_3279-Desal_3278. Site: TTGCCAAAATTGTTTT at -339 (score 3.9). Genes: Desal_3280: putative glutamate synthase, large subunit (domain 1); Desal_3279: glutamate synthase, iron-sulfur cluster-binding subunit, putative; Desal_3278: glutamate synthase alpha subunit domain protein.
- nifA-2. Sites: TTTCCATTAATGTTCA at -138 (score 4.2); TTTACATAAATGTGAA at -108 (score 4.8). Genes: nifA-2 (Desal_0518): transcriptional regulator, NifA, Fis Family.
- nifA-1. Site: CTGTCAATTTTGAAAA at -140 (score 4.4). Genes: nifA-1 (Desal_1531): transcriptional regulator, NifA subfamily, Fis Family.
- Desal_1534-iorA-iorB. Sites: ATTGCAAAAAAGTCAA at -231 (score 3.9); TTGACCTTTTTGTCAG at -76 (score 4.5). Genes: Desal_1534: hypothetical protein; iorA (Desal_1533): indolepyruvate ferredoxin oxidoreductase, alpha subunit, putative; iorB (Desal_1532): indolepyruvate ferredoxin oxidoreductase, beta subunit, putative.
- amtB-glnB-glnD. Sites: TTTCCAATTATGTTTT at -204 (score 4); TTTTCAGTTTTGGCAC at -153 (score 4); TGTCTAAAATTGTAAA at -91 (score 3.7); GAGACGAAATTGTAAA at -50 (score 4). Genes: amtB (Desal_3438): Ammonium transporter; glnB (Desal_3437): Nitrogen regulatory protein P-II; glnD (Desal_3436): UTP-GlnB uridylyltransferase, GlnD.
